# ADP-L-glycero-D-mannoheptose-6-epimerase (rfaD, UniProt P67910)

Organism: Escherichia coli K-12
EC: 5.1.3.20
Copies in the complex: 5

## Reactions catalysed
ADP-D-Glycero-D-manno-heptose => ADP-L-glycero-β-D-manno-heptose

## Function
The rfaD gene encodes ADP-L-glycero-D-mannoheptose-6-epimerase, the last enzyme in the pathway for synthesis of the ADP-heptose precursor of core LPS. The enzyme is glycosylated. It was initially thought to contain NAD+ as a cofactor, but the cofactor found in the crystal structure was NADP+. Subsequent studies showed that the enzyme has a preference of NADP+ over NAD+.